GDP-D-glycero-α-D-manno-heptose biosynthesis

Source: MetaCyc pathway diagram

Identifier: PWY-6478

Processes:
1. D-sedoheptulose 7-phosphate => D-glycero-D-manno-heptose 7-phosphate
   catalysed by: LpcA; GmhA
2. ATP + D-glycero-D-manno-heptose 7-phosphate => ADP + H+ + D-glycero-α-D-manno-heptose 1,7-bisphosphate
   catalysed by: HddA
3. H2O + D-glycero-α-D-manno-heptose 1,7-bisphosphate => D-glycero-α-D-manno-heptose 1-phosphate + phosphate
   catalysed by: GmhB
4. H+ + GTP + D-glycero-α-D-manno-heptose 1-phosphate => GDP-D-glycero-α-D-manno-heptose + diphosphate
   catalysed by: HddC
